Relations of Homo sapiens KARS1 in KEGG, through Pathway Commons
The pairs below are inferred automatically from reactions and complexes. Any citations are for those, not for the pair itself.

KARS1 catalyses a step that follows the step catalysed by AASS; BTD [PMID 6883721, 7509806, 9278442, 16150625]; CARNS1.
KARS1 catalyses a step that precedes the step catalysed by ACSL4; ACSM5; ACSS2; ADK; ADPGK; ASNS; ASS1; CARNS1; DCK; FBP1; GMPS; HLCS; LIPT1; NADSYN1; NME1; NME1-NME2; NME2; NME3; NME4; NME5; NME6; NME7; NT5C; PAPSS2; PKLR.
KARS1 catalyses a step that precedes the step catalysed by PKM; PPCS; SEPHS1; SLC27A5.